MNXR107779: R02857

Reaction: fluoride + H(+) + glycolate = fluoroacetate + H2O
Mass and charge balanced.
Compounds:
- fluoride (MNXM1092965; chebi:17051), F, charge -1, SMILES [F-]
- H(+) (MNXM1; mnx:PROTON), H, charge 1, SMILES [H+]
- glycolate (MNXM222; chebi:29805), C2H3O3, charge -1, SMILES O=C([O-])CO
- fluoroacetate (MNXM1475; chebi:18172), C2H2FO2, charge -1, SMILES O=C([O-])CF
- H2O (WATER; mnx:WATER), H2O, charge 0, SMILES [H]O[H]
EC numbers: 3.8.1.3 (haloacetate dehalogenase)

The same reaction in each source database:
- KEGG R02857: Hydrofluoric acid + Glycolate <=> Fluoroacetate + H2O
- MetaCyc RXN-11761: fluoroacetate + H2O => glycolate + fluoride + H+
- Rhea 30051: fluoroacetate + H2O = fluoride + glycolate + H(+)
- ModelSEED rxn02050 (R02857; fluoroacetate dehalogenase): H+ + Glycolate + F- = H2O + HFA
